Pathway: L-threonine biosynthesis
Organism: Synechococcus sp. (strain RCC307)

Class: Amino-acid biosynthesis

Sub-pathway: L-threonine from L-aspartate
Step 4 of 5: Homoserine kinase, gene thrB (SynRCC307_0943), UniProt A5GSI7, EC 2.7.1.39
  L-homoserine + ATP = O-phospho-L-homoserine + ADP + H(+) [RHEA:13985]
  Location: Cytoplasm
  Function: Catalyzes the ATP-dependent phosphorylation of L-homoserine to L-homoserine phosphate.
  Evidence for the pathway: by sequence model
